Reaction: a phosphatidate (MNXM1107831) + H(+) (MNXM1) + N-(5Z,8Z,11Z,14Z-eicosatetraenoyl)-ethanolamine (MNXM737355) = an N-arachidonoyl-phosphatidylethanolamine (MNXM743956) + H2O (WATER)
Mass and charge balanced.

The same reaction in each source database:
- MetaCyc: an N-arachidonoyl-phosphatidylethanolamine + H2O => anandamide + a phosphatidate + H+

Names: N-acetylphosphatidylethanolamine-hydrolyzing phospholipase D
EC numbers: 3.1.4.54 (N-acetylphosphatidylethanolamine-hydrolyzing phospholipase D)
Source identifiers: MetaCyc RXN-20502
MetaNetX MNXR164862
